Portion of the potential energy surface with products resulting from the addition of the C-side of the cyano radical
Dicyanoacetylene
(NC4N) Formation in the
CN + Cyanoacetylene (HC3N) Reaction: A Combined Crossed-Molecular
Beams and Theoretical Study. Emília Valença Ferreira de Aragão, et al. ACS Earth Space Chem. 2025 Jul 31;9(8). PMC12376185, F7

Portion of the potential energy surface with products resulting from the addition of the C-side of the cyano radical. Energies (kJ/mol) in black were computed at the CCSD­(T)//B3LYP/aug-cc-pVTZ level. Energies (in kJ/mol) are in green at the CCSD­(T)//M062X/6–311+G­(d,p) level. Shown in red is the most favorable pathway, with the energy values calculated also at the CBS level
